Pyridoxal 5'-phosphate salvage in Flavobacterium johnsoniae (strain ATCC 17061 / DSM 2064 / JCM 8514 / BCRC 14874 / CCUG 350202 / NBRC 14942 / NCIMB 11054 / UW101) (Cytophaga johnsonae)

Class: Cofactor metabolism

Sub-pathway: pyridoxal 5'-phosphate from pyridoxamine 5'-phosphate
Step 1 of 1: Pyridoxine/pyridoxamine 5'-phosphate oxidase, gene pdxH (Fjoh_4542), UniProt A5FB76, EC 1.4.3.5
  pyridoxamine 5'-phosphate + O2 + H2O = pyridoxal 5'-phosphate + H2O2 + NH4(+) [RHEA:15817]
  pyridoxine 5'-phosphate + O2 = pyridoxal 5'-phosphate + H2O2 [RHEA:15149]
  Cofactors: FMN
  Function: Catalyzes the oxidation of either pyridoxine 5'-phosphate (PNP) or pyridoxamine 5'-phosphate (PMP) into pyridoxal 5'-phosphate (PLP).
  Evidence for the pathway: by sequence model

Sub-pathway: pyridoxal 5'-phosphate from pyridoxine 5'-phosphate
Step 1 of 1: Pyridoxine/pyridoxamine 5'-phosphate oxidase, gene pdxH (Fjoh_4542), UniProt A5FB76, EC 1.4.3.5
  pyridoxamine 5'-phosphate + O2 + H2O = pyridoxal 5'-phosphate + H2O2 + NH4(+) [RHEA:15817]
  pyridoxine 5'-phosphate + O2 = pyridoxal 5'-phosphate + H2O2 [RHEA:15149]
  Cofactors: FMN
  Evidence for the pathway: by sequence model
